kcnh6a (ZFIN:ZDB-GENE-040702-5)
GO-CAM causal activity model. Organism: Danio rerio.

Annotated activities:
- kcnh6a acts causally upstream of or within regulation of ventricular cardiac muscle cell membrane repolarization [mutant phenotype: PMID 21458413]
- kcnh6a acts causally upstream of or within membrane repolarization during cardiac muscle cell action potential [mutant phenotype: PMID 23303164]
- kcnh6a acts causally upstream of or within heart contraction [mutant phenotype: PMID 24311987]
- kcnh6a acts causally upstream of or within regulation of heart contraction [mutant phenotype: PMID 18250272]
- kcnh6a has monoatomic ion channel activity [direct assay: PMID 17592134]
- kcnh6a has potassium channel activity [sequence similarity: PMID 14678746]
- kcnh6a has voltage-gated potassium channel activity [direct assay: PMID 19232322]
Other statements:
- kcnh6a (located in membrane) [sequence similarity: PMID 14678746]